Organism: Homo sapiens
Source: MitoCarta3.0 (Rath et al. 2021, PMID:33174596)

Members (3):
- RFK (riboflavin kinase): (matrix)
- SLC25A32 (solute carrier family 25 member 32): (inner membrane)
- FLAD1 (flavin adenine dinucleotide synthetase 1): (matrix)

Mitochondrial pathway: Vitamin B2 metabolism
Parent terms: is a Vitamin metabolism
